PIN1 (Homo sapiens): relations recorded in Comparative Toxicogenomics Database
This database curates links between chemicals and genes. Its gene-to-gene pairs are inferred by rule, often only because both genes are linked to the same chemical, so the cited papers may not show a direct effect.

PIN1 changes the state of MAP2K1 [PMID 20479004]; MAP2K2 [PMID 20479004]; MAPK1 [PMID 20479004]; MAPK3 [PMID 20479004].
PIN1 controls expression of CTNNB1 [PMID 30093655]; E2F4 [PMID 20479004]; EGR1 [PMID 20479004]; ERBB2 [PMID 20479004]; FBXW7 [PMID 30093655]; MAP1LC3B [PMID 20479004]; RAB2A [PMID 30093655]; RELA [PMID 30093655].
PIN1 has its expression controlled by AQP9 [PMID 30093655]; PPARA [PMID 19710929].
PIN1 has its state changed by ABCC1 [PMID 12018890, 23052202, 30093655]; ALDH2 [PMID 23231502, 25263579]; APP [PMID 17964426, 23231502]; AQP7 [PMID 11972053, 32406909]; AQP9 [PMID 11972053, 15336539, 16968895, 19100828, 19341753, 23563754 and 3 more]; AS3MT [PMID 28537708, 32406909]; BGN [PMID 23231502, 35234341]; CP [PMID 12572680, 23231502]; CSF3 [PMID 22940758, 30093655]; CTSL [PMID 23968587, 32406909]; GSTO1 [PMID 16930657, 32406909]; OTUB1 [PMID 23231502, 35234341]; PNP [PMID 12928150, 19248796, 32406909]; SLC2A1 [PMID 17064664, 30093655]; SLC7A11 [PMID 23231502, 35234341]; SLCO1B1 [PMID 16479312, 32406909].
PIN1 is affected by 4-hydroxynon-2-enal; Arsenic Trioxide [PMID 30093655, 31539632]; BKM120 [PMID 31539632]; CD437 [PMID 12958071]; CGP 52608 [PMID 28238834]; Cuprizon [PMID 34122009]; LY294002 [PMID 20804812]; N-benzyloxycarbonyl-L-leucyl-L-leucyl-L-leucinal [PMID 30093655]; N-methyl-4-phenylpyridinium; U0126 [PMID 12710931]; acrolein [PMID 32699268]; all-trans-retinoic acid [PMID 30093655]; alpha-pinene [PMID 32699268]; aristolochic acid A [PMID 33212167]; arsenite(3-) [PMID 32406909]; benzatropine [PMID 34122009]; bisphenol A [PMID 34186270]; copper(II) sulfate [PMID 19549813]; cyclosporin A [PMID 20106945, 25562108]; diazinon [PMID 22964155]; hydroquinone O-beta-D-glucopyranoside [PMID 17103032]; ivermectin [PMID 32959892]; nickel sulfate [PMID 18651567]; ozone [PMID 32699268]; paracetamol [PMID 22230336, 33387578].
PIN1 is affected by pirinixic acid [PMID 19710929]; quercetin [PMID 20804812]; rotenone [PMID 33512557]; sunitinib [PMID 31533062]; syringic acid [PMID 33759321]; tamoxifen [PMID 20479004]; temozolomide [PMID 31758290]; tetrahydropalmatine [PMID 20109541]; valproic acid [PMID 23179753, 25979313]; volatile organic compound [PMID 32699268].
PIN1 is in a complex with G3BP1; MAP2K1; RORA.